# CMP-N-acetylneuraminate + GM1b <=> CMP + GD1c
KEGG reaction R05958

Equation:
CMP-N-acetylneuraminate + GM1b <=> CMP + GD1c

Pathways:
Glycosphingolipid biosynthesis - ganglio series (map00604)
Metabolic pathways (map01100)

Orthologs:
alpha-N-acetyl-neuraminate alpha-2,8-sialyltransferase (sialyltransferase 8E) (ST8SIA5, K03369): human ST8SIA5

Comment:
Siat8e
